Organism: Homo sapiens

Complexes listed under this subunit:
1. [this subunit] x2 [PDB; PDB:3aye, PDB:3ayc, PDB:7cxa, PDB:6h64, PDB:8z1s, PDB:6fof, PDB:8itx, PDB:3aya]

Subunit: LGALS3